MNXR156264: CDP-ethanolamine: diacylglycerol ethanolamine phosphotransferase (16:0/18:3(9Z,12Z,15Z))

Reaction: 1,2-Diacyl-sn-glycerol(16:0/18:3(9Z,12Z,15Z)) (MNXM1091514) + CDP-ethanolamine (MNXM1103456) = Phosphatidylethanolamine(16:0/18:3(9Z,12Z,15Z)) (MNXM1093850) + CMP (MNXM1103302)
Not balanced or not checked.
Compounds:
- 1,2-Diacyl-sn-glycerol(16:0/18:3(9Z,12Z,15Z)) (MNXM1091514; biggM:12dgr160183n3)
- CDP-ethanolamine (MNXM1103456; chebi:57876), C11H19N4O11P2, charge -1, SMILES NC1=NC(=O)N([C@@H]2O[C@H](COP(=O)([O-])OP(=O)([O-])OCC[NH3+])[C@@H](O)[C@H]2O)C=C1
- Phosphatidylethanolamine(16:0/18:3(9Z,12Z,15Z)) (MNXM1093850; biggM:pe160183n3)
- CMP (MNXM1103302; chebi:60377), C9H12N3O8P, charge -2, SMILES NC1=NC(=O)N([C@@H]2O[C@H](COP(=O)([O-])[O-])[C@@H](O)[C@H]2O)C=C1

The same reaction in each source database:
- BiGG ETHAPT_PALM_ALNA_c (CDP-ethanolamine: diacylglycerol ethanolamine phosphotransferase (16:0/18:3(9Z,12Z,15Z))): CMP C9H12N3O8P + H+ + Phosphatidylethanolamine(16:0/18:3(9Z,12Z,15Z)) = CDPethanolamine C11H19N4O11P2 + 1,2-Diacyl-sn-glycerol(16:0/18:3(9Z,12Z,15Z))
